EC 2.1.1.41: sterol 24-C-methyltransferase

Reaction catalysed:
- zymosterol + S-adenosyl-L-methionine = fecosterol + S-adenosyl-L-homocysteine + H(+)
Other names: 24-sterol C-methyltransferase; Delta(24)-methyltransferase; Delta(24)-sterol methyltransferase; phytosterol methyltransferase; S-adenosyl-4-methionine:sterol Delta(24)-methyltransferase; S-adenosyl-L-methionine:Delta(24(23))-sterol methyltransferase; SMT1; zymosterol-24-methyltransferase
Comments:
- Acts on a range of sterols with a 24(25)-double bond in the side chain.
- While zymosterol is the preferred substrate it also acts on desmosterol, 5alpha-cholesta-7,24-dien-3beta-ol, 5alpha-cholesta-5,7,24-trien-3beta-ol, 4alpha-methylzymosterol and others.
- S-Adenosyl-L-methionine attacks the Si face of the 24(25) double bond and the C-24 hydrogen is transferred to C-25 on the Re face of the double bond.
Class: Transferases (EC 2.-.-.-) > Transferring one-carbon groups (EC 2.1.-.-) > Methyltransferases (EC 2.1.1.-)
Rhea reactions: zymosterol + S-adenosyl-L-methionine = fecosterol + S-adenosyl-L-homocysteine + H(+) (RHEA:21128); cycloartenol + S-adenosyl-L-methionine = 24-methylenecycloartanol + S-adenosyl-L-homocysteine + H(+) (RHEA:59012)
Pathways recorded on its proteins:
- Steroid metabolism; ergosterol biosynthesis; ergosterol from zymosterol (10)
- Steroid biosynthesis; sterol biosynthesis (3)
- Steroid metabolism; ergosterol biosynthesis (1)

Swiss-Prot proteins (14 in 14 organisms):
- Arabidopsis thaliana (Mouse-ear cress): SMT1 (Q9LM02)
- Candida albicans (strain SC5314 / ATCC MYA-2876) (Yeast): ERG6 (O74198)
- Candida glabrata (strain ATCC 2001 / BCRC 20586 / JCM 3761 / NBRC 0622 / NRRL Y-65 / CBS 138) (Yeast) (Nakaseomyces glabratus): ERG6 (Q6FRZ7)
- Clavispora lusitaniae (strain ATCC 42720) (Yeast) (Candida lusitaniae): ERG6 (Q875K1)
- Debaryomyces hansenii (strain ATCC 36239 / CBS 767 / BCRC 21394 / JCM 1990 / NBRC 0083 / IGC 2968) (Yeast) (Torulaspora hansenii): ERG6 (Q6BRB7)
- Dictyostelium discoideum (Social amoeba): smt1 (Q54I98)
- Eremothecium gossypii (strain ATCC 10895 / CBS 109.51 / FGSC 9923 / NRRL Y-1056) (Yeast) (Ashbya gossypii): ERG6 (Q759S7)
- Kluyveromyces lactis (strain ATCC 8585 / CBS 2359 / DSM 70799 / NBRC 1267 / NRRL Y-1140 / WM37) (Yeast) (Candida sphaerica): ERG6 (Q6CYB3)
- Oryza sativa subsp. japonica (Rice): Smt1-1 (Q6ZIX2)
- Pyricularia oryzae (strain 70-15 / ATCC MYA-4617 / FGSC 8958) (Rice blast fungus) (Magnaporthe oryzae): ERG6 (P0CT10)
- Pyricularia oryzae (strain Y34) (Rice blast fungus) (Magnaporthe oryzae): ERG6 (L7IP31)
- Saccharomyces cerevisiae (strain ATCC 204508 / S288c) (Baker's yeast): ERG6 (P25087)
- Schizosaccharomyces pombe (strain 972 / ATCC 24843) (Fission yeast): erg6 (O14321)
- Yarrowia lipolytica (strain CLIB 122 / E 150) (Yeast) (Candida lipolytica): ERG6 (Q6C2D9)
